yebB
Escherichia coli K-12 MG1655, RegulonDB 14.5

Location: 1946251-1946853, forward strand
Promoter sequences: the transcription start is the capital letter

Genes in order:
1. yebB (b1862): putative papain-like amidase YebB

Transcription units:
- yebB, from promoter yebBp2, start -107 from yebB, sequence aaaaatggcacagtataatttattctacaggttatattggaagcaaatattttaatattaCatattcagtgaagaaatgcg. Weak evidence, PMID 1885548.
- yebB, from promoter yebBp1 (sigma70), start -141 from yebB, sequence atgaagaaaacttgcgaggtgtctcgatgaactgaaaaatggcacagtataatttattctAcaggttatattggaagcaaa. Weak evidence, PMID 1657895.
